Organism: Homo sapiens

Receptors in cell-cell communication lists:
1. LRP1 (Prolow-density lipoprotein receptor-related protein 1): listed by LRdb, NicheNet v2, OmniPath ligrecextra
2. LRP2 (Low-density lipoprotein receptor-related protein 2): listed by LRdb, NicheNet v2, OmniPath ligrecextra
3. FGFRL1 (Fibroblast growth factor receptor-like 1): listed by Cellinker (via LIANA), NicheNet v2
4. FGFR4 (Fibroblast growth factor receptor 4): listed by NicheNet v2
5. LRRTM4 (Leucine-rich repeat transmembrane neuronal protein 4): listed by ConnectomeDB2025; inferred from the human pair; PMID 23911103
6. PTCH1 (Protein patched homolog 1): listed by NicheNet v2
7. TNFRSF11B (Tumor necrosis factor receptor superfamily member 11B): listed by NicheNet v2

Ligand: GPC6
Protein name: Glypican-6